probable transcriptional regulator (PA0218)

Organism: Pseudomonas aeruginosa PAO1
Location: Cytoplasmic
General function: regulation of transcription, DNA-templated
Specific function: sequence-specific DNA binding transcription factor activity

Gene Ontology
Function: sequence-specific DNA binding transcription factor activity
Process: regulation of transcription, DNA-templated